quinupristin-dalfopristin
Homo sapiens, Comparative Toxicogenomics Database, MeSH C062940

Quinupristin-dalfopristin results in increased expression of protein:
- CD34, ICAM1, SELE, SELL, VCAM1 (PMID 16297520)
